Reaction class: C1y-C5x:N1a+*-*+O5x:C1y+C1z-C1y+C1z
KEGG reaction class RC03443 (atom-type changes at the reaction centre, the different atoms and the matched atoms)

Substrate-product pairs
- dTDP-4-oxo-5-C-methyl-L-rhamnose / dTDP-4-amino-4,6-dideoxy-5-C-methyl-D-allose

Reactions
- dTDP-4-oxo-5-C-methyl-L-rhamnose <=> dTDP-4-amino-4,6-dideoxy-5-C-methyl-D-allose (R11464)

Pathways
- Polyketide sugar unit biosynthesis (rn00523)
- Biosynthesis of secondary metabolites (rn01110)

Orthologs
- aminotransferase (K21326)
